# TRIM29
Organism: Homo sapiens
Identifier: Q14134
Protein name: Tripartite motif-containing protein 29

Regulation collected from pathway and interaction resources:
MAPKAPK2 (MAP kinase-activated protein kinase 2) activates TRIM29 [PhosphoSite, REACH, SIGNOR, Sparser, iPTMnet; PMID 24469230, 26381412, 26119506, 26838517, 35054873]
PRKCA (Protein kinase C alpha type) acts on TRIM29 [HPRD, PhosphoPoint; PMID 7644499]
Signalling regulators without a cited paper, each activates TRIM29: CASP8 [KEGG]; YES1 [Wang]
hsa-miR-15b targets the mRNA of TRIM29 [miRTarBase; PMID 26872369]
hsa-miR-185 targets the mRNA of TRIM29 [miRTarBase; PMID 26191199]
hsa-miR-335 targets the mRNA of TRIM29 [miRTarBase; PMID 26872369]
Phosphorylation at Ser550 by MAPKAPK2 [PhosphoSite, REACH, SIGNOR, Sparser; PMID 24469230, 26119506, 26838517, 35054873]
Phosphorylation at Ser552 by MAPKAPK2 [PhosphoSite, REACH, Sparser; PMID 24469230]
Binding partners, no direction known: CEP70 [HPRD, IntAct, SPIKE; PMID 16189514, 25416956, 31515488, 17145710]; CRACR2A [HPRD, SPIKE; PMID 16189514, 17145710]; FBF1 [HPRD, SPIKE; PMID 16189514]; FOXO6 [KEGG]; FXR2 [HPRD, SPIKE; PMID 16189514, 16713569]; GCC1 [HPRD, InnateDB, SPIKE; PMID 16189514, 16713569]; GOLGA2 [HPRD, IntAct, SPIKE; PMID 16189514, 21516116, 25416956]; JAKMIP2 [HPRD, SPIKE; PMID 16189514, 17145710]; LZTS2 [HPRD, IntAct, SPIKE; PMID 16189514, 25416956, 16713569]; MAD1L1 [HPRD, HuRI, IntAct, SPIKE; PMID 16189514, 25416956, 32296183, 16713569]; MLH1 [HPRD, SPIKE; PMID 16189514]; SMAD9 [HPRD, SPIKE; PMID 15231748, 16189514]; TRIM23 [HINT, HPRD, InnateDB, IntAct; PMID 11331580, 25416956, 31515488]; TRIM27 [HINT, HPRD, Lit-BM-17; PMID 11331580, 26496610]; TRIM29 [HINT, HPRD, HuRI, IntAct; PMID 11331580, 16189514, 20211142, 32296183]; TSGA10 [HPRD, SPIKE; PMID 16189514]; UBE2I [HPRD, SPIKE; PMID 16189514, 16713569]; VIM [HPRD, SPIKE; PMID 7644499, 16189514]

Intercellular roles and location: intracellular
NetPath pathways: Epidermal growth factor receptor (EGFR)